KBTBD7: innate immunity interactions
Curated in InnateDB. Organism: Homo sapiens.

- CUL3 physically associates with KBTBD7 (physical association). anti tag coimmunoprecipitation, epithelial cell, embryonic kidney cell line, PMID 21145461